# RANBP9
Organism: Homo sapiens
Identifier: Q96S59
Protein name: Ran-binding protein 9

Regulation collected from pathway and interaction resources:
- ATM (Serine-protein kinase ATM) activates RANBP9 [PhosphoSite, RLIMS-P, SIGNOR, SPIKE, Sparser; PMID 26943034, 29914204, 17525332]
- AXL (Tyrosine-protein kinase receptor UFO) acts on RANBP9 [HINT, HPRD, InnateDB, Lit-BM-17, PhosphoPoint; PMID 12470648, 15964779]
- DYRK1B (Dual specificity tyrosine-phosphorylation-regulated kinase 1B) acts on RANBP9 [HPRD, InnateDB, IntAct, Lit-BM-17, PhosphoPoint, SPIKE; PMID 14500717, 17145710]
- MET (Hepatocyte growth factor receptor) activates RANBP9 [HPRD, Lit-BM-17, PhosphoPoint, SIGNOR, SPIKE, SignaLink3, Wang; PMID 12147692, 23331499]
- HIPK2 (Homeodomain-interacting protein kinase 2) acts on RANBP9 [HPRD, Lit-BM-17, PhosphoPoint; PMID 12220523]
- NR3C1 (Glucocorticoid receptor) activates RANBP9 [Lit-BM-17, Wang; PMID 12361945]
- Signalling regulators without a cited paper, each activates RANBP9: DST, GTF2F1 [Cui2007, Wang]
- AR (Androgen receptor) regulates transcription of RANBP9 [HTRIdb; PMID 20610535]
- FOXP3 (Forkhead box protein P3) regulates transcription of RANBP9 [HTRIdb; PMID 20554955]
- Phosphorylation at Ser181 by ATM [PhosphoSite, RLIMS-P, Sparser; PMID 29914204]
- Phosphorylation at Ser550 by ATM [PhosphoSite]
- Phosphorylation at Ser603 by ATM [PhosphoSite]
- Binding partners, no direction known: APC [SPIKE; PMID 20936779]; AR [CancerCellMap, Cui2007, HINT, HPRD, Lit-BM-17, NetPath, SPIKE, Wang; PMID 12361945, 16595702, 16713569]; CALB1 [HPRD, Lit-BM-17; PMID 12684061]; DISC1 [HPRD, IntAct, Lit-BM-17, SPIKE; PMID 12812986, 31413325, 17145710]; ENTPD1 [HPRD, Lit-BM-17; PMID 16478441]; GID8 [HINT, Lit-BM-17; PMID 12559565, 17467196, 33905682, 33961781, 35271311, 36621627, 27173435]; HAT1 [Cui2007, Wang]; ITGAL [HPRD, SPIKE; PMID 14722085]; ITGB2 [HPRD, IntAct, Lit-BM-17, SPIKE; PMID 14722085]; MKLN1 [HINT, Lit-BM-17; PMID 12559565, 18710924, 35271311, 17467196, 27173435]; OPRM1 [HINT, IntAct, Lit-BM-17; PMID 19788913, 23840749]; PPP1CA [HINT, Lit-BM-17; PMID 21382349, 22321011]; PPP1CC [HINT, Lit-BM-17; PMID 21382349, 23080069]; PRKACA [SPIKE; PMID 20936779]; RAF1 [HINT, Lit-BM-17; PMID 16364241, 30795516, 23118896]; RAN [BioGRID, HPRD, Lit-BM-17; PMID 9817760, 11470507]; RANBP9 [BioGRID, HINT, HPRD; PMID 19729516, 12361945, 27622290]; S100A7 [HPRD, Lit-BM-17, SPIKE; PMID 12421467, 17145710]; SMAD2 [HPRD, SPIKE; PMID 15231748]; SMAD3 [HPRD, SPIKE; PMID 15231748]; SMAD7 [Cui2007, Wang]; SMAD9 [HPRD, SPIKE; PMID 15231748]; TFRC [HPRD, SPIKE; PMID 14722085]; TP53 [HINT, Lit-BM-17; PMID 18307271, 22653443]; TRAF6 [ELM, Lit-BM-17; PMID 21805090, 24103590]; UCHL1 [HPRD, SPIKE; PMID 12082530, 17145710]; USP11 [HPRD, Lit-BM-17; PMID 12084015]; WNK1 [SPIKE; PMID 20936779]

Intercellular roles and location: intracellular, plasma membrane
NetPath pathways: Androgen receptor (AR); Brain-derived neurotrophic factor (BDNF)
SignaLink pathways: Receptor tyrosine kinase